MNXR103244: D O Phosphoserine transport inout via proton symport

Reaction: PMF (MNXM01) [side 1] + O-phospho-D-serine (MNXM4752) [side 1] = PMF (MNXM01) [side 2] + O-phospho-D-serine (MNXM4752) [side 2]
Mass and charge balanced. Transport between compartments.

The same reaction in each source database:
- BiGG PSER_Dt6 (D O Phosphoserine transport inout via proton symport): H+ [cytosol] + D-O-Phosphoserine [cytosol] = H+ [extracellular] + D-O-Phosphoserine [extracellular]
- ModelSEED rxn05639 (D-O-Phosphoserine transport in/out via proton symport; PSER_Dt6): H+ [outside] + D-O-Phosphoserine [outside] = H+ [inside] + D-O-Phosphoserine [inside]
